Regulon: NikR regulon
Organism: Shewanella sediminis HAW-EB3
Source: RegPrecise 3
Regulator type: Transcription factor
Regulation mode: repressor
Size: 6 genes in 2 operons
Method: comparative genomics reconstruction; positions are relative to the first gene's start codon
Biological process: Nickel homeostasis
Effector: Nickel ion, (Ni2+)
Regulator family: NikR
Regulator locus tag: Ssed_1674
Regulog: NikR - Shewanellaceae

Regulated operons:
Operon nikA-nikB-nikC-nikD-nikE
  Site: GTATTACGAATCTAAAAGTAGTATTAC at -56 (score 7)
  nikA (Ssed_1675): Nickel ABC transporter, periplasmic nickel-binding protein nikA2 (TC 3.A.1.5.3)
  nikB (Ssed_1676): Nickel transport system permease protein nikB2 (TC 3.A.1.5.3)
  nikC (Ssed_1677): Nickel transport system permease protein nikC2 (TC 3.A.1.5.3)
  nikD (Ssed_1678): Nickel transport system ATP-binding protein nikD2 (TC 3.A.1.5.2)
  nikE (Ssed_1679): Nickel transport system ATP-binding protein nikE2 (TC 3.A.1.5.2)
Operon nikR
  Site: GTAATACTACTTTTAGATTCGTAATAC at -167 (score 7)
  nikR (Ssed_1674): Nickel responsive regulator NikR, CopG family
